MNXR159416: 2-lysophosphatidylethanolamine O-acyl transferase (16:0/20:4(5Z,8Z,11Z,14Z))

Reaction: Phosphatidylethanolamine(16:0/20:4(5Z,8Z,11Z,14Z)) (MNXM1093852) + CoA (MNXM727276) = (5Z,8Z,11Z,14Z)-eicosatetraenoyl-CoA (MNXM1104493) + 1-hexadecanoyl-sn-glycero-3-phosphoethanolamine (MNXM32511)
Not balanced or not checked.
Compounds:
- Phosphatidylethanolamine(16:0/20:4(5Z,8Z,11Z,14Z)) (MNXM1093852; biggM:pe160204n6)
- CoA (MNXM727276; chebi:57287), C21H32N7O16P3S, charge -4, SMILES CC(C)(COP(=O)([O-])OP(=O)([O-])OC[C@H]1O[C@@H](N2C=NC3=C2N=CN=C3N)[C@H](O)[C@@H]1OP(=O)([O-])[O-])[C@@H](O)C(=O)NCCC(=O)NCCS
- (5Z,8Z,11Z,14Z)-eicosatetraenoyl-CoA (MNXM1104493; chebi:57368), C41H62N7O17P3S, charge -4, SMILES CCCCC/C=C\C/C=C\C/C=C\C/C=C\CCCC(=O)SCCNC(=O)CCNC(=O)[C@H](O)C(C)(C)COP(=O)([O-])OP(=O)([O-])OC[C@H]1O[C@@H](N2C=NC3=C2N=CN=C3N)[C@H](O)[C@@H]1OP(=O)([O-])[O-]
- 1-hexadecanoyl-sn-glycero-3-phosphoethanolamine (MNXM32511; chebi:73004), C21H44NO7P, charge 0, SMILES CCCCCCCCCCCCCCCC(=O)OC[C@@H](O)COP(=O)([O-])OCC[NH3+]

The same reaction in each source database:
- BiGG LPEAT_PALM_ARA_sn2_c (2-lysophosphatidylethanolamine O-acyl transferase (16:0/20:4(5Z,8Z,11Z,14Z))): Coenzyme A + Phosphatidylethanolamine(16:0/20:4(5Z,8Z,11Z,14Z)) = C20:4-CoA + 1-Acyl-sn-glycero-3-phosphoethanolamine (n-C16:0)
